MNXR194500: reaction in the MetaNetX namespace

Reaction: 2 oxidized [2Fe-2S]-[ferredoxin] (MNXM1089881) + 3-(3-chloro-4-methoxylphenyl)-1-methylurea (MNXM1120444) + formaldehyde (MNXM1364673) + H2O (WATER) = 2 reduced [2Fe-2S]-[ferredoxin] (MNXM1089882) + metoxuron (MNXM61979) + O2 (MNXM735438)
Not balanced or not checked.
Compounds:
- oxidized [2Fe-2S]-[ferredoxin] (MNXM1089881; rheaG:10000)
- 3-(3-chloro-4-methoxylphenyl)-1-methylurea (MNXM1120444; chebi:157702), C9H11ClN2O2, charge 0, SMILES CNC(=O)NC1=CC=C(OC)C(Cl)=C1
- formaldehyde (MNXM1364673; chebi:16842), CH2O, charge 0, SMILES [H]C([H])=O
- H2O (WATER; mnx:WATER), H2O, charge 0, SMILES [H]O[H]
- reduced [2Fe-2S]-[ferredoxin] (MNXM1089882; rheaG:10001)
- metoxuron (MNXM61979; chebi:6907), C10H13ClN2O2, charge 0, SMILES COC1=CC=C(NC(=O)N(C)C)C=C1Cl
- O2 (MNXM735438; chebi:15379), O2, charge 0, SMILES O=O

The same reaction in each source database:
- Rhea 65780: metoxuron + 2 reduced [2Fe-2S]-[ferredoxin] + O2 + 2 H(+) = 3-(3-chloro-4-methoxylphenyl)-1-methylurea + formaldehyde + 2 oxidized [2Fe-2S]-[ferredoxin] + H2O
